Reaction: ATP + D-Alanine + Phenyllactate <-> ADP + Phosphate + D-Alanyl-D-phenyllactate (SABIO-RK)

Enterococcus faecium: D-alanine---D-alanine ligase (EC 6.3.2.4), vanA (P25051). Source: Molecular basis for vancomycin resistance in Enterococcus faecium BM4147: biosynthesis of a depsipeptide peptidoglycan precursor by vancomycin resistance proteins VanH and VanA (PMID 1931965).
  Phenyllactate + D-Alanine + ATP => Phosphate + D-Alanyl-D-phenyllactate + ADP; recombinant; pH 8.6; concentration(D-Alanine) 0.01 M, kcat 1.25 s^-1, concentration(Phenyllactate) 0.05 M
  D-Alanine + Phenyllactate + ATP => Phosphate + D-Alanyl-D-phenyllactate + ADP; recombinant; pH 8.6, 25 °C; concentration(D-Alanine) 0.0002 M, concentration(unknown compound) 0.128 mg/ml, concentration(ATP) 0.006 M, Km(Phenyllactate) 0.06 M, concentration(Phenyllactate) 0.0001 to 0.08 M